Text mining of the figure suggests these Homo sapiens genes: PRNP, EIF2A, EIF2S1, C4BPA, PRDX2, ABCB6, CARD14

Caption: Figure 2. The cellular prion protein is absolutely required for the toxicity of infectious prions (A), implying that PrPSc exerts neurotoxicity by docking to PrPC (B). This toxicity may also be elicited by PrP variants occurring naturally, such as PrP carrying supernumerary octapeptide repeats (C), or experimentally constructed toxic variants such as PrP versions carrying deletions of the hinge region (D). It was recently discovered that prion infection results in a chain of events that ultimately quenches protein translation, but it remains to be seen whether the toxicity elicited by PrP mutants (Panels C and D) utilizes the same pathway.
Paper: Prions, prionoids and pathogenic proteins in Alzheimer disease. Karen H. Ashe, et al. Prion. 2013 Jan 1;7(1):55-59. PMC3609051, F2
Pathway figure: Prions, prionoids and pathogenic proteins in Alzheimer disease
